NUF2 (NUF2, NDC80 kinetochore complex component, homolog (S. cerevisiae))
Signalling relations curated in SPIKE. Organism: Homo sapiens.

- Interacts with: EXOC1 (Y2H) [PMID 17043677, 17145710]; DGKE (Y2H) [PMID 17145710, 17353931]; ATF3 (IP) [PMID 16169070]; CENPB (Y2H) [PMID 17145710]; NDC80 [PMID 15961401]